Organism: Bos taurus
Type: enzyme
General function: Involved in calcium-dependent protein binding

Associated metabolites
N-Acetylneuraminic acid

Protein: Selectin P (gene SELP, UniProt A6QPF9, BMDBP02181)